F13 (Coagulation factor XIII)
Signalling relations curated in SPIKE. Organism: Homo sapiens.
Coagulation factor XIII is the last zymogen to become activated in the blood coagulation cascade. Plasma factor XIII is a heterotetramer composed of 2 A subunits and 2 B subunits.

Complex with members: F13B, F13A1